# Temocapril Metabolism Pathway (SMP0000732, PW000709)

Organism: Homo sapiens
Category: Drug Metabolism

## Description
Temocapril (trade name: Acecol) belongs to the class of drugs known as angiotensin-converting enzyme (ACE) inhibitors and is used primarily to lower high blood pressure (hypertension). This drug can also be used in the treatment of congestive heart failure and type II diabetes. Temocapril is a prodrug which, following oral administration, undergoes biotransformation in vivo into its active form temocaprilat via cleavage of its ester group by the liver. Angiotensin-converting enzyme (ACE) is a component of the body's renin–angiotensin–aldosterone system (RAAS) and cleaves inactive angiotensin I into the active vasoconstrictor angiotensin II. ACE (or kininase II) also degrades the potent vasodilator bradykinin. Consequently, ACE inhibitors decrease angiotensin II concentrations and increase bradykinin concentrations resulting in blood vessel dilation and thereby lowering blood pressure.

## Reactions
1. Temocapril => Temocaprilat; spontaneous
2. Transport: Temocaprilat => Temocaprilat [Extracellular Space]

## Metabolites
Temocapril; Temocaprilat

## References
PMID 16797382, PMID 1649623, PMID 10769174, PMID 10969042